One subsystem of Richards2016 - Genome-scale metabolic reconstruction of Methanococcus maripaludis (iMR539) (BioModels BIOMD0000001099), a genome-scale metabolic model of Methanococcus maripaludis: 9 reactions and 7 genes.

- NH3 + Chorismate -> H+ + H2O + Pyruvate + Anthranilate in the cytosol. Chorismate pyruvate-lyase (amino-accepting) (EC 4.1.3.27), encoded by MMP1006 and MMP1005.
- PRPP + Anthranilate -> PPi + N-5-phosphoribosyl-anthranilate in the cytosol. N-(5-Phospho-D-ribosyl)anthranilate:pyrophosphate (EC 2.4.2.18), encoded by MMP1007.
- N-5-phosphoribosyl-anthranilate <-> 1-(2-carboxyphenylamino)-1-deoxyribulose 5-phosphate in the cytosol. N-(5-Phospho-beta-D-ribosyl)anthranilate ketol-isomerase (EC 5.3.1.24), encoded by MMP1004.
- H+ + 1-(2-carboxyphenylamino)-1-deoxyribulose 5-phosphate -> CO2 + H2O + Indoleglycerol phosphate in the cytosol. 1-(2-Carboxyphenylamino)-1-deoxy-D-ribulose-5-phosphate (EC 4.1.1.48), encoded by MMP1008.
- Indoleglycerol phosphate <-> Glyceraldehyde3-phosphate + indol in the cytosol. (1S,2R)-1-C-(indol-3-yl)glycerol 3-phosphate (EC 4.1.2.8, 4.2.1.20), encoded by MMP1002 and MMP1003.
- L-Serine + indol -> H2O + L-Tryptophan in the cytosol. L-Serine hydro-lyase (adding indoleglycerol-phosphate) (EC 4.2.1.20), encoded by MMP1002 and MMP1003.
- L-Serine + Indoleglycerol phosphate -> H2O + Glyceraldehyde3-phosphate + L-Tryptophan in the cytosol. L-Serine hydro-lyase (adding indoleglycerol-phosphate) (EC 4.2.1.20), encoded by MMP1002 and MMP1003.
- L-Glutamine + Chorismate -> H+ + L-Glutamate + Pyruvate + Anthranilate in the cytosol. Chorismate pyruvate-lyase (amino-accepting) (EC 4.1.3.27), encoded by MMP1006 and MMP1005.
- L-Glutamine + Chorismate <-> L-Glutamate + ADC in the cytosol. chorismate:L-glutamine aminotransferase (EC 2.6.1.85), encoded by MMP1005.

Genes: MMP1002, MMP1003, MMP1008, MMP1006, MMP1005, MMP1004, MMP1007

Subsystem: Tryptophan Synthesis